MNXR153457: RXN0-1661.c

Reaction: 3 2,3-dihydroxybenzoylserine = enterobactin + 3 H2O
Not balanced or not checked.
Compounds:
- 2,3-dihydroxybenzoylserine (MNXM729154; seedM:cpd15332)
- enterobactin (MNXM883; chebi:77805), C30H26N3O15, charge -1, SMILES O=C(N[C@H]1COC(=O)[C@@H](NC(=O)C2=CC=CC(O)=C2O)COC(=O)[C@@H](NC(=O)C2=C(O)C(O)=CC=C2)COC1=O)C1=CC=CC(O)=C1[O-]
- H2O (WATER; mnx:WATER), H2O, charge 0, SMILES [H]O[H]

The same reaction in each source database:
- ModelSEED rxn08421 (RXN0-1661.c; Enterochelin Esterase): 3 H2O + Enterobactin = 3 H+ + 3 2,3-dihydroxybenzoylserine
